Secondary metabolite biosynthesis in Aspergillus flavus (strain ATCC 200026 / FGSC A1120 / IAM 13836 / NRRL 3357 / JCM 12722 / SRRC 167)

Class: Secondary metabolite biosynthesis

Member: Cytochrome P450 monooxygenase AFLA_114810, gene AFLA_114810, UniProt B8NYW9, EC 1.-.-.-
  Cofactors: heme
  Function: Cytochrome P450 monooxygenase; part of the gene cluster 41 that mediates the biosynthesis of an extracellular and diffusible metabolite that is able to stimulate colony sclerotial production (PubMed:27647242).
  Evidence for the pathway: curator inference (PMID:27647242)
Member: NADPH dehydrogenase afvA, gene afvA, UniProt B8N8Q9, EC 1.6.99.1
  A + NADPH + H(+) = AH2 + NADP(+) [RHEA:13149] PMID:38229304
  Cofactors: FMN
  Function: Flavin-dependent enoate reductase that catalyzes the reduction of the double bond of an array of alpha,beta-unsaturated aldehydes and ketones. Exhibits broad substrate scope and excellent enantioselectivity. Cyclic enones, acrylamide, nitroalkenes, and alpha,beta-unsaturated aldehydes could be reduced by the enzyme, but cyclic imide and alpha,beta-unsaturated esters could not be accepted as substrates. Has higher activity toward cyclohexenones than cyclopentenones (PubMed:38229304). Part of the gene cluster that mediates the biosynthesis of aflavarin, a bicoumarin that exhibits anti-insectan activity against the fungivorous beetle C.hemipterus (PubMed:26209694, Ref.3).
  Evidence for the pathway: curator inference (PMID:26209694)
Member: Non-reducing polyketide synthase afvB, gene afvB, UniProt B8N8R0, EC 2.3.1.-
  Cofactors: pantetheine 4'-phosphate
  Function: Non-reducing polyketide synthase (NRPKS); part of the gene cluster that mediates the biosynthesis of aflavarin, a bicoumarin that exhibits anti-insectan activity against the fungivorous beetle C.hemipterus (PubMed:26209694, Ref.3). Catalyzes the formation of the aromatic polyketide from acetyl coenzyme A and seven malonyl coenzyme A molecules (PubMed:26209694).
  Evidence for the pathway: curator inference (PMID:26209694)
Member: O-methyltransferase afvC, gene afvC, UniProt B8N8R1, EC 2.1.1.-
  Function: O-methyltransferase; part of the gene cluster that mediates the biosynthesis of aflavarin, a bicoumarin that exhibits anti-insectan activity against the fungivorous beetle C.hemipterus (PubMed:26209694, Ref.3).
  Evidence for the pathway: curator inference (PMID:26209694)
Member: Methyltransferase afvD, gene afvD, UniProt B8N8R2, EC 2.1.1.-
  Function: Methyltransferase; part of the gene cluster that mediates the biosynthesis of aflavarin, a bicoumarin that exhibits anti-insectan activity against the fungivorous beetle C.hemipterus (PubMed:26209694, Ref.3).
  Evidence for the pathway: curator inference (PMID:26209694)
Member: Cytochrome P450 monooxygenase afvE, gene afvE, UniProt B8N8R3, EC 1.-.-.-
  Cofactors: heme
  Location: Membrane; Single-pass membrane protein
  Function: Cytochrome P450 monooxygenase; part of the gene cluster that mediates the biosynthesis of aflavarin, a bicoumarin that exhibits anti-insectan activity against the fungivorous beetle C.hemipterus (PubMed:26209694, Ref.3).
  Evidence for the pathway: curator inference (PMID:26209694)
Member: O-methyltransferase agiB, gene agiB, UniProt B8NY85, EC 2.1.1.-
  Function: O-methyltransferase; part of the gene cluster that mediates the biosynthesis of the aspergillicins A and F, 2 cryptic cyclic hexa-depsipeptides (PubMed:31117395). The hexamodular NRPS agiA catalyzes the condensation of the six amino acid residues including N-Me-L-O-Me-tyrosine, L-proline 1, L-proline 2, D-isoleucine, O-acetyl-threonine, and L-isoleucine (PubMed:31117395). The starting condensation domain (C1) of agiA probably loads acetyl-CoA which is condensed on the N-terminus of threonine by the first module to yield O-acetyl-threonine (PubMed:26273902). The second module then loads L-isoleucine. The epimerase (E) domain on module 2 is probably involved in the formation of the D-isoleucine moiety (PubMed:26273902). Modules 3 and 4 further load 2 successive L-prolines (PubMed:26273902). Module 5 is then involved in the condensation of O-Me-L-tyrosine produced by the O-methyltransferase agiB and the N-methyl transferase (NMeT) domain on module 5 probably catalyzes the N-methylation to yield the N-Me-L-O-Me-tyrosine moiety (PubMed:26273902). The A domain of module 5 loads preferentially O-Me-L-tyrosine, but it can also accept L-phenylalanine, which leads to the production of aspergillicin G (PubMed:26273902). Module 6 then loads the last residue, L-isoleucine (PubMed:26273902). The C-terminal thiolesterase (TE) domain probably cyclizes the peptide using the hydroxy group from threonine to form the cyclic depsipeptide (PubMed:26273902).
  Evidence for the pathway: experimental (PMID:31117395)
Member: Ribosomally synthesized cyclic peptide asperipin-2a precursor aprA, gene aprA, UniProt B8NCQ5
  Function: Ribosomally synthesized cyclic peptide asperipin-2a precursor; part of the gene cluster that mediates the biosynthesis of the asperipin-2a, a bicyclic peptide that possesses two macrocyclic ether rings consisting of 14- and 17-membered paracyclophans (PubMed:26703898, PubMed:30516224). The aprA translated product contains a 11-fold repeated peptide embedding the hexapeptide Phe-Tyr-Tyr-Thr-Gly-Tyr, that is converted into asperipin-2a (PubMed:30516224). After being excised from the precursor peptide by kexin proteases, the core peptides are cyclized and modified post-translationally by enzymes encoded within the corresponding gene cluster (PubMed:30516224).
  Evidence for the pathway: experimental (PMID:26703898, PMID:30516224)
Member: Oxidoreductase aprR, gene aprR, UniProt B8NCG2, EC 1.3.1.-
  Function: Oxidoreductase; part of the gene cluster that mediates the biosynthesis of the asperipin-2a, a bicyclic peptide that possesses two macrocyclic ether rings consisting of 14- and 17-membered paracyclophans (PubMed:30516224). The pathway starts with the processing of the precursor aprA by kexin proteases to produce 11 identical copies of the hexapeptide Phe-Tyr-Tyr-Thr-Gly-Tyr. Macrocyclization of asperipin-2a may accompany an alpha-hydroxylation-dehydration sequence to give an imine, which is readily hydrolyzed to yield putative ketone intermediate. The reductase aprR may be required for the final reduction to yield asperipin-2a (Probable).
  Evidence for the pathway: experimental (PMID:30516224)
Member: UstYa family oxidase aprY, gene aprY, UniProt B8NCQ4, EC 1.-.-.-
  Location: Membrane; Single-pass membrane protein
  Function: UstYa family oxidase; part of the gene cluster that mediates the biosynthesis of the asperipin-2a, a bicyclic peptide that possesses two macrocyclic ether rings consisting of 14- and 17-membered paracyclophans (PubMed:26703898, PubMed:30516224). Within the pathway, aprY is responsible for the synthesis of the bicyclic structure of asperipin-2a (PubMed:30516224). The pathway starts with the processing of the precursor aprA by kexin proteases to produce 11 identical copies of the hexapeptide Phe-Tyr-Tyr-Thr-Gly-Tyr. Macrocyclization of asperipin-2a may accompany an alpha-hydroxylation-dehydration sequence to give an imine, which is readily hydrolyzed to yield putative ketone intermediate. The reductase aprR may be required for the final reduction to yield asperipin-2a (Probable).
  Evidence for the pathway: experimental (PMID:26703898, PMID:30516224)
Member: Ankyrin-repeat domain containing transcription coregulator asaA, gene asaA, UniProt B8N0E6
  Function: Transcription coregulator involved in regulation of gene cluster that mediates the biosynthesis of aspergillic acid, a hydroxamic acid-containing pyrazinone with aliphatic side chains that originates from leucine (Leu) and isoleucine (Ile) (PubMed:29674152). Aspergillic acid has antibiotic properties and was shown to be lethal to mice (PubMed:29674152).
  Evidence for the pathway: experimental (PMID:29674152)
Member: Hydroxylase/desaturase asaB, gene asaB, UniProt B8N0E7, EC 1.-.-.-
  Function: Hydroxylase/desaturase; part of the gene cluster that mediates the biosynthesis of aspergillic acid, a hydroxamic acid-containing pyrazinone with aliphatic side chains that originates from leucine (Leu) and isoleucine (Ile) (PubMed:29674152). Aspergillic acid has antibiotic properties and was shown to be lethal to mice (PubMed:29674152). The first step in the pathway is the production of deoxyaspergillic acid via a condensation between the Ile amine and the Leu carboxylic acid, followed by a reductive release from the protein forming the dipeptide aldehyde NH(2)-Leu-Ile-CHO, which could undergo an intermolecular cyclization resulting in a dihydropyrazinone (PubMed:29674152). As the NRPS asaC lacks a condensation domain, it is improbable that it is responsible for condensation of Leu and Ile (PubMed:29674152). One possibility is that asaC acts on a previously condensed dipeptide and functions as a Leu-Ile reductase to yield deoxyaspergillic acid (PubMed:29674152). After asaC forms deoxyaspergillic acid, the cytochrome P450 asaD oxidizes the pyrazinone to the hydroxamic acid-containing bioactive metabolite aspergillic acid (PubMed:29674152). The hydroxylase/desaturase asaB can then convert aspergillic acid to hydroxyaspergillic acid (PubMed:29674152). Both aspergillic acid and hydroxyaspergillic acid can form complexes with iron producing ferriaspergillin analogs (PubMed:29674152).
  Evidence for the pathway: experimental (PMID:29674152)
Member: Nonribosomal peptide synthetase asaC, gene asaC, UniProt B8N0E8, EC 6.3.2.-
  Function: Nonribosomal peptide synthetase; part of the gene cluster that mediates the biosynthesis of aspergillic acid, a hydroxamic acid-containing pyrazinone with aliphatic side chains that originates from leucine (Leu) and isoleucine (Ile) (PubMed:29674152). Aspergillic acid has antibiotic properties and was shown to be lethal to mice (PubMed:29674152). The first step in the pathway is the production of deoxyaspergillic acid via a condensation between the Ile amine and the Leu carboxylic acid, followed by a reductive release from the protein forming the dipeptide aldehyde NH(2)-Leu-Ile-CHO, which could undergo an intermolecular cyclization resulting in a dihydropyrazinone (PubMed:29674152). As the NRPS asaC lacks a condensation domain, it is improbable that it is responsible for condensation of Leu and Ile (PubMed:29674152). One possibility is that asaC acts on a previously condensed dipeptide and functions as a Leu-Ile reductase to yield deoxyaspergillic acid (PubMed:29674152). After asaC forms deoxyaspergillic acid, the cytochrome P450 asaD oxidizes the pyrazinone to the hydroxamic acid-containing bioactive metabolite aspergillic acid (PubMed:29674152). The hydroxylase/desaturase asaB can then convert aspergillic acid to hydroxyaspergillic acid (PubMed:29674152). Both aspergillic acid and hydroxyaspergillic acid can form complexes with iron producing ferriaspergillin analogs (PubMed:29674152).
  Evidence for the pathway: experimental (PMID:29674152)
Member: Cytochrome P450 monooxygenase asaD, gene asaD, UniProt B8N0E9, EC 1.-.-.-
  Cofactors: heme
  Location: Membrane; Single-pass membrane protein
  Function: Cytochrome P450 monooxygenase; part of the gene cluster that mediates the biosynthesis of aspergillic acid, a hydroxamic acid-containing pyrazinone with aliphatic side chains that originates from leucine (Leu) and isoleucine (Ile) (PubMed:29674152). Aspergillic acid has antibiotic properties and was shown to be lethal to mice (PubMed:29674152). The first step in the pathway is the production of deoxyaspergillic acid via a condensation between the Ile amine and the Leu carboxylic acid, followed by a reductive release from the protein forming the dipeptide aldehyde NH(2)-Leu-Ile-CHO, which could undergo an intermolecular cyclization resulting in a dihydropyrazinone (PubMed:29674152). As the NRPS asaC lacks a condensation domain, it is improbable that it is responsible for condensation of Leu and Ile (PubMed:29674152). One possibility is that asaC acts on a previously condensed dipeptide and functions as a Leu-Ile reductase to yield deoxyaspergillic acid (PubMed:29674152). After asaC forms deoxyaspergillic acid, the cytochrome P450 asaD oxidizes the pyrazinone to the hydroxamic acid-containing bioactive metabolite aspergillic acid (PubMed:29674152). The hydroxylase/desaturase asaB can then convert aspergillic acid to hydroxyaspergillic acid (PubMed:29674152). Both aspergillic acid and hydroxyaspergillic acid can form complexes with iron producing ferriaspergillin analogs (PubMed:29674152).
  Evidence for the pathway: experimental (PMID:29674152)
Member: MFS transporter asaE, gene asaE, UniProt B8N0F1
  Location: Cell membrane; Multi-pass membrane protein
  Function: MFS transporter; part of the gene cluster that mediates the biosynthesis of aspergillic acid (PubMed:29674152). Probably involved in aspergillic acid metabolism and transport (PubMed:29674152).
  Evidence for the pathway: experimental (PMID:29674152)
Member: Aspergillic acid biosynthesis cluster protein F, gene asaF, UniProt B8N0F2
  Function: Part of the gene cluster that mediates the biosynthesis of aspergillic acid, a hydroxamic acid-containing pyrazinone with aliphatic side chains that originates from leucine (Leu) and isoleucine (Ile) (PubMed:29674152). Aspergillic acid has antibiotic properties and was shown to be lethal to mice (PubMed:29674152). The first step in the pathway is the production of deoxyaspergillic acid via a condensation between the Ile amine and the Leu carboxylic acid, followed by a reductive release from the protein forming the dipeptide aldehyde NH(2)-Leu-Ile-CHO, which could undergo an intermolecular cyclization resulting in a dihydropyrazinone (PubMed:29674152). As the NRPS asaC lacks a condensation domain, it is improbable that it is responsible for condensation of Leu and Ile (PubMed:29674152). One possibility is that asaC acts on a previously condensed dipeptide and functions as a Leu-Ile reductase to yield deoxyaspergillic acid (PubMed:29674152). After asaC forms deoxyaspergillic acid, the cytochrome P450 asaD oxidizes the pyrazinone to the hydroxamic acid-containing bioactive metabolite aspergillic acid (PubMed:29674152). The hydroxylase/desaturase asaB can then convert aspergillic acid to hydroxyaspergillic acid (PubMed:29674152). Both aspergillic acid and hydroxyaspergillic acid can form complexes with iron producing ferriaspergillin analogs (PubMed:29674152).
  Evidence for the pathway: curator inference (PMID:29674152)
Member: C6 transcription factor asaR, gene asaR, UniProt B8N0F0
  Location: Nucleus
  Function: Transcription factor involved in regulation of gene cluster that mediates the biosynthesis of aspergillic acid (PubMed:29674152).
  Evidence for the pathway: experimental (PMID:29674152)
Member: Cytochrome P450 monooxygenase dtpC, gene dtpC, UniProt B8NR71, EC 1.-.-.-
  Cofactors: heme
  Location: Membrane; Single-pass membrane protein
  Function: Cytochrome P450 monooxygenase; part of the gene cluster that mediates the biosynthesis of the dimeric diketopiperazine alkaloid ditryptophenaline (PubMed:24677498). The nonribosomal peptide synthase dtpA accepts L-tryptophan and L-phenylalanine as its substrates and forms the phenylalanyl-tryptophanyl cyclic dipeptide product cyclophenylalanyltryptophenyl (PubMed:24677498). The N-methyltransferase dtpB is responsible for the N-methylation of cyclophenylalanyltryptophenyl to yield cyclo-N-methylphenylalanyltryptophenyl (PubMed:24677498). The cytochrome P450 monooxygenase is responsible not only for pyrroloindole ring formation but also for concurrent dimerization of N-methylphenylalanyltryptophanyl diketopiperazine monomers into a homodimeric product (PubMed:24677498).
  Evidence for the pathway: experimental (PMID:24677498)
Member: Imizoquin biosynthesis cluster protein A, gene imqA, UniProt B8NI18
  Function: Part of the gene cluster that mediates the biosynthesis of imizoquins A to D, tripeptide-derived alkaloids that serve a protective role against oxidative stress that are essential for normal germination (PubMed:29182847). ImqB is a canonical three-module NRPS that assembles the tripeptide backbone of the imizoquins via condensation of Trp, Tyr, and Leu-derived precursors (PubMed:29182847). N-methylation by imqF and phenol oxidation by imqC, followed by cyclization via the FAD-dependent oxidase imqH carry out the three-step transformation of L-tyrosine into tetrahydroisoquinoline (PubMed:29182847). Importantly, this sequence requires the presence of a free amine in the tyrosine moiety, indicating that isoquinoline formation occurs prior to peptide bond formation (PubMed:29182847). The imidazolidin-4-one ring of imizoquins could form following additional oxidation of the methyl-derived bridgehead carbon by imqH (PubMed:29182847). Lastly, O-methylation by imqG and leucine hydroxylation by imqE complete biosynthesis of the imizoquins (PubMed:29182847).
  Evidence for the pathway: curator inference (PMID:29182847)
Member: Nonribosomal peptide synthetase imqB, gene imqB, UniProt B8NI19, EC 6.3.2.-
  Function: Nonribosomal peptide synthetase; part of the gene cluster that mediates the biosynthesis of imizoquins A to D, tripeptide-derived alkaloids that serve a protective role against oxidative stress that are essential for normal germination (PubMed:29182847). ImqB is a canonical three-module NRPS that assembles the tripeptide backbone of the imizoquins via condensation of Trp, Tyr, and Leu-derived precursors (PubMed:29182847). N-methylation by imqF and phenol oxidation by imqC, followed by cyclization via the FAD-dependent oxidase imqH carry out the three-step transformation of L-tyrosine into tetrahydroisoquinoline (PubMed:29182847). Importantly, this sequence requires the presence of a free amine in the tyrosine moiety, indicating that isoquinoline formation occurs prior to peptide bond formation (PubMed:29182847). The imidazolidin-4-one ring of imizoquins could form following additional oxidation of the methyl-derived bridgehead carbon by imqH (PubMed:29182847). Lastly, O-methylation by imqG and leucine hydroxylation by imqE complete biosynthesis of the imizoquins (PubMed:29182847).
  Evidence for the pathway: curator inference (PMID:29182847)
Member: FAD-dependent monooxygenase imqC, gene imqC, UniProt B8NI20, EC 1.-.-.-
  Function: FAD-dependent monooxygenase; part of the gene cluster that mediates the biosynthesis of imizoquins A to D, tripeptide-derived alkaloids that serve a protective role against oxidative stress that are essential for normal germination (PubMed:29182847). ImqB is a canonical three-module NRPS that assembles the tripeptide backbone of the imizoquins via condensation of Trp, Tyr, and Leu-derived precursors (PubMed:29182847). N-methylation by imqF and phenol oxidation by imqC, followed by cyclization via the FAD-dependent oxidase imqH carry out the three-step transformation of L-tyrosine into tetrahydroisoquinoline (PubMed:29182847). Importantly, this sequence requires the presence of a free amine in the tyrosine moiety, indicating that isoquinoline formation occurs prior to peptide bond formation (PubMed:29182847). The imidazolidin-4-one ring of imizoquins could form following additional oxidation of the methyl-derived bridgehead carbon by imqH (PubMed:29182847). Lastly, O-methylation by imqG and leucine hydroxylation by imqE complete biosynthesis of the imizoquins (PubMed:29182847).
  Evidence for the pathway: curator inference (PMID:29182847)
Member: 2-oxoglutarate-dependent dioxygenase imqE, gene imqE, UniProt B8NI22, EC 1.14.-.-
  Cofactors: Fe(2+)
  Function: 2-oxoglutarate-dependent dioxygenase; part of the gene cluster that mediates the biosynthesis of imizoquins A to D, tripeptide-derived alkaloids that serve a protective role against oxidative stress that are essential for normal germination (PubMed:29182847). ImqB is a canonical three-module NRPS that assembles the tripeptide backbone of the imizoquins via condensation of Trp, Tyr, and Leu-derived precursors (PubMed:29182847). N-methylation by imqF and phenol oxidation by imqC, followed by cyclization via the FAD-dependent oxidase imqH carry out the three-step transformation of L-tyrosine into tetrahydroisoquinoline (PubMed:29182847). Importantly, this sequence requires the presence of a free amine in the tyrosine moiety, indicating that isoquinoline formation occurs prior to peptide bond formation (PubMed:29182847). The imidazolidin-4-one ring of imizoquins could form following additional oxidation of the methyl-derived bridgehead carbon by imqH (PubMed:29182847). Lastly, O-methylation by imqG and leucine hydroxylation by imqE complete biosynthesis of the imizoquins (PubMed:29182847).
  Evidence for the pathway: curator inference (PMID:29182847)
Member: N-methyltransferase imqF, gene imqF, UniProt B8NI23, EC 2.1.1.-
  Function: N-methyltransferase; part of the gene cluster that mediates the biosynthesis of imizoquins A to D, tripeptide-derived alkaloids that serve a protective role against oxidative stress that are essential for normal germination (PubMed:29182847). ImqB is a canonical three-module NRPS that assembles the tripeptide backbone of the imizoquins via condensation of Trp, Tyr, and Leu-derived precursors (PubMed:29182847). N-methylation by imqF and phenol oxidation by imqC, followed by cyclization via the FAD-dependent oxidase imqH carry out the three-step transformation of L-tyrosine into tetrahydroisoquinoline (PubMed:29182847). Importantly, this sequence requires the presence of a free amine in the tyrosine moiety, indicating that isoquinoline formation occurs prior to peptide bond formation (PubMed:29182847). The imidazolidin-4-one ring of imizoquins could form following additional oxidation of the methyl-derived bridgehead carbon by imqH (PubMed:29182847). Lastly, O-methylation by imqG and leucine hydroxylation by imqE complete biosynthesis of the imizoquins (PubMed:29182847).
  Evidence for the pathway: curator inference (PMID:29182847)
Member: O-methyltransferase imqG, gene imqG, UniProt B8NI24, EC 2.1.1.-
  Cofactors: a divalent metal cation
  Function: O-methyltransferase; part of the gene cluster that mediates the biosynthesis of imizoquins A to D, tripeptide-derived alkaloids that serve a protective role against oxidative stress that are essential for normal germination (PubMed:29182847). ImqB is a canonical three-module NRPS that assembles the tripeptide backbone of the imizoquins via condensation of Trp, Tyr, and Leu-derived precursors (PubMed:29182847). N-methylation by imqF and phenol oxidation by imqC, followed by cyclization via the FAD-dependent oxidase imqH carry out the three-step transformation of L-tyrosine into tetrahydroisoquinoline (PubMed:29182847). Importantly, this sequence requires the presence of a free amine in the tyrosine moiety, indicating that isoquinoline formation occurs prior to peptide bond formation (PubMed:29182847). The imidazolidin-4-one ring of imizoquins could form following additional oxidation of the methyl-derived bridgehead carbon by imqH (PubMed:29182847). Lastly, O-methylation by imqG and leucine hydroxylation by imqE complete biosynthesis of the imizoquins (PubMed:29182847).
  Evidence for the pathway: curator inference (PMID:29182847)
Member: Amino acid oxidase imqH, gene imqH, UniProt B8NI25, EC 1.5.3.-
  Cofactors: FAD
  Function: Nonribosomal peptide synthetase; part of the gene cluster that mediates the biosynthesis of imizoquins A to D, tripeptide-derived alkaloids that serve a protective role against oxidative stress that are essential for normal germination (PubMed:29182847). ImqB is a canonical three-module NRPS that assembles the tripeptide backbone of the imizoquins via condensation of Trp, Tyr, and Leu-derived precursors (PubMed:29182847). N-methylation by imqF and phenol oxidation by imqC, followed by cyclization via the FAD-dependent oxidase imqH carry out the three-step transformation of L-tyrosine into tetrahydroisoquinoline (PubMed:29182847). Importantly, this sequence requires the presence of a free amine in the tyrosine moiety, indicating that isoquinoline formation occurs prior to peptide bond formation (PubMed:29182847). The imidazolidin-4-one ring of imizoquins could form following additional oxidation of the methyl-derived bridgehead carbon by imqH (PubMed:29182847). Lastly, O-methylation by imqG and leucine hydroxylation by imqE complete biosynthesis of the imizoquins (PubMed:29182847).
  Evidence for the pathway: curator inference (PMID:29182847)
Member: Aldehyde reductase lnaA, gene lnaA, UniProt B8NTZ9, EC 1.2.1.101
  L-tyrosine + NADPH + ATP + H(+) => L-tyrosinal + AMP + diphosphate + NADP(+) [RHEA:57412] PMID:23281040
  Evidence for the pathway: experimental (PMID:23281040)
Member: Aldehyde reductase lnbA, gene lnaA, UniProt B8NWW5, EC 1.2.1.101
  L-tyrosine + NADPH + ATP + H(+) => L-tyrosinal + AMP + diphosphate + NADP(+) [RHEA:57412] PMID:23281040
  Evidence for the pathway: experimental (PMID:23281040)
Member: NmrA-like family domain-containing oxidoreductase lnaB, gene lnaB, UniProt B8NU00, EC 1.-.-.-
  Function: NmrA-like family domain-containing oxidoreductase; part of the lna gene cluster that mediates the biosynthesis of diastereomeric piperazines. Lna and lnb clusters encode sets of enzymes that produce overlapping sets of previously undescribed metabolites such as piperazinomycin-like metabolites or morpholine (PubMed:23281040). The lna and lnb biosynthetic pathways appear to be part of a signaling network that controls the formation of sclerotia, a resilient overwintering structure (PubMed:23281040). One primary function of the non-canonical nonribosomal peptide synthetases lnaA and lnbA consists in the reduction of L-tyrosine (PubMed:23281040). The presence in the clusters of tailoring enzymes such as the oxidoreductases lnaB, lnbB, lnaE or lnbE, as well as of the cytochrome P450 monooxygenases lnaC, lnaD, or lnbC, might explain formation of various diastereomeric piperazines (PubMed:23281040).
  Evidence for the pathway: curator inference (PMID:23281040)
Member: NmrA-like family domain-containing oxidoreductase lnbB, gene lnaB, UniProt B8NWW2, EC 1.-.-.-
  Function: NmrA-like family domain-containing oxidoreductase; part of the lnb gene cluster that mediates the biosynthesis of diastereomeric piperazines. Lna and lnb clusters encode sets of enzymes that produce overlapping sets of previously undescribed metabolites such as piperazinomycin-like metabolites or morpholine (PubMed:23281040). The lna and lnb biosynthetic pathways appear to be part of a signaling network that controls the formation of sclerotia, a resilient overwintering structure (PubMed:23281040). One primary function of the non-canonical nonribosomal peptide synthetases lnaA and lnbA consists in the reduction of L-tyrosine (PubMed:23281040). The presence in the clusters of tailoring enzymes such as the oxidoreductases lnaB, lnbB, lnaE or lnbE, as well as of the cytochrome P450 monooxygenases lnaC, lnaD, or lnbC, might explain formation of various diastereomeric piperazines (PubMed:23281040).
  Evidence for the pathway: curator inference (PMID:23281040)
Member: Cytochrome P450 monooxygenase lnaC, gene lnaC, UniProt B8NU01, EC 1.-.-.-
  Cofactors: heme
  Location: Membrane; Single-pass membrane protein
  Function: Cytochrome P450 monooxygenase; part of the lna gene cluster that mediates the biosynthesis of diastereomeric piperazines. Lna and lnb clusters encode sets of enzymes that produce overlapping sets of previously undescribed metabolites such as piperazinomycin-like metabolites or morpholine (PubMed:23281040). The lna and lnb biosynthetic pathways appear to be part of a signaling network that controls the formation of sclerotia, a resilient overwintering structure (PubMed:23281040). One primary function of the non-canonical nonribosomal peptide synthetases lnaA and lnbA consists in the reduction of L-tyrosine (PubMed:23281040). The presence in the clusters of tailoring enzymes such as the oxidoreductases lnaB, lnbB, lnaE or lnbE, as well as of the cytochrome P450 monooxygenases lnaC, lnaD, or lnbC, might explain formation of various diastereomeric piperazines (PubMed:23281040).
  Evidence for the pathway: curator inference (PMID:23281040)
Member: Cytochrome P450 monooxygenase lnaD, gene lnaD, UniProt B8NU02, EC 1.-.-.-
  Cofactors: heme
  Location: Membrane; Multi-pass membrane protein
  Function: Cytochrome P450 monooxygenase; part of the lna gene cluster that mediates the biosynthesis of diastereomeric piperazines. Lna and lnb clusters encode sets of enzymes that produce overlapping sets of previously undescribed metabolites such as piperazinomycin-like metabolites or morpholine (PubMed:23281040). The lna and lnb biosynthetic pathways appear to be part of a signaling network that controls the formation of sclerotia, a resilient overwintering structure (PubMed:23281040). One primary function of the non-canonical nonribosomal peptide synthetases lnaA and lnbA consists in the reduction of L-tyrosine (PubMed:23281040). The presence in the clusters of tailoring enzymes such as the oxidoreductases lnaB, lnbB, lnaE or lnbE, as well as of the cytochrome P450 monooxygenases lnaC, lnaD, or lnbC, might explain formation of various diastereomeric piperazines (PubMed:23281040).
  Evidence for the pathway: curator inference (PMID:23281040)
Member: NADP-dependent oxidoreductase lnaE, gene lnaE, UniProt B8NTZ8, EC 1.-.-.-
  Function: NADP-dependent oxidoreductase; part of the lna gene cluster that mediates the biosynthesis of diastereomeric piperazines. Lna and lnb clusters encode sets of enzymes that produce overlapping sets of previously undescribed metabolites such as piperazinomycin-like metabolites or morpholine (PubMed:23281040). The lna and lnb biosynthetic pathways appear to be part of a signaling network that controls the formation of sclerotia, a resilient overwintering structure (PubMed:23281040). One primary function of the non-canonical nonribosomal peptide synthetases lnaA and lnbA consists in the reduction of L-tyrosine (PubMed:23281040). The presence in the clusters of tailoring enzymes such as the oxidoreductases lnaB, lnbB, lnaE or lnbE, as well as of the cytochrome P450 monooxygenases lnaC, lnaD, or lnbC, might explain formation of various diastereomeric piperazines (PubMed:23281040).
  Evidence for the pathway: curator inference (PMID:23281040)
Member: Cytochrome P450 monooxygenase lnbC, gene lnbC, UniProt B8NWW3, EC 1.-.-.-
  Cofactors: heme
  Location: Membrane; Single-pass membrane protein
  Function: Cytochrome P450 monooxygenase; part of the lnb gene cluster that mediates the biosynthesis of diastereomeric piperazines. Lna and lnb clusters encode sets of enzymes that produce overlapping sets of previously undescribed metabolites such as piperazinomycin-like metabolites or morpholine (PubMed:23281040). The lna and lnb biosynthetic pathways appear to be part of a signaling network that controls the formation of sclerotia, a resilient overwintering structure (PubMed:23281040). One primary function of the non-canonical nonribosomal peptide synthetases lnaA and lnbA consists in the reduction of L-tyrosine (PubMed:23281040). The presence in the clusters of tailoring enzymes such as the oxidoreductases lnaB, lnbB, lnaE or lnbE, as well as of the cytochrome P450 monooxygenases lnaC, lnaD, or lnbC, might explain formation of various diastereomeric piperazines (PubMed:23281040).
  Evidence for the pathway: curator inference (PMID:23281040)
Member: NADP-dependent oxidoreductase lnbE, gene lnbE, UniProt B8NWW6, EC 1.-.-.-
  Function: NADP-dependent oxidoreductase; part of the lnb gene cluster that mediates the biosynthesis of diastereomeric piperazines. Lna and lnb clusters encode sets of enzymes that produce overlapping sets of previously undescribed metabolites such as piperazinomycin-like metabolites or morpholine (PubMed:23281040). The lna and lnb biosynthetic pathways appear to be part of a signaling network that controls the formation of sclerotia, a resilient overwintering structure (PubMed:23281040). One primary function of the non-canonical nonribosomal peptide synthetases lnaA and lnbA consists in the reduction of L-tyrosine (PubMed:23281040). The presence in the clusters of tailoring enzymes such as the oxidoreductases lnaB, lnbB, lnaE or lnbE, as well as of the cytochrome P450 monooxygenases lnaC, lnaD, or lnbC, might explain formation of various diastereomeric piperazines (PubMed:23281040).
  Evidence for the pathway: curator inference (PMID:23281040)
Member: Non-reducing polyketide synthase pks27, gene pks27, UniProt B8MYS6, EC 2.3.1.-
  Cofactors: pantetheine 4'-phosphate
  Function: Non-reducing polyketide synthase (NRPKS); part of the gene cluster 27 that mediates the biosynthesis of asparasone A, a sclerotium-specific anthraquinone pigment important for sclerotial survival (PubMed:24405210, PubMed:24412484). Catalyzes the formation of the aromatic polyketide from acetyl coenzyme A and seven malonyl coenzyme A molecules (PubMed:24405210). Through its product template (PT) domain, catalyzes the cyclization of polyketide backbone via C6-C11 aldolcondensation (By similarity).
  Evidence for the pathway: curator inference (PMID:24412484)
